Pathway figure: Integrated proteomics and metabolomics analysis of rice leaves in response to rice straw return
Paper: Integrated proteomics and metabolomics analysis of rice leaves in response to rice straw return. Shuangshuang Yan, et al. Front Plant Sci. 2022;13:997557. PMC9514043, F7

Caption: Carbon metabolism and amino acid biosynthesis pathway. G6PD, glucose-6-phosphate 1-dehydrogenase; PFK, 6-phosphofructokinase; FBA1, fructose-bisphosphate aldolase; GAPDH, glyceraldehyde-3-phosphate dehydrogenase; PGK, phosphoglycerate kinase; GOT1, aspartate aminotransferase; mdh, malate dehydrogenase. The different protein expression levels changes were represented by log2(FC) in expression. Red and blue indicate upregulated and downregulated proteins, respectively,* indicates a significant difference.
